Type: protein
Organism: Homo sapiens

Targets:
- [this protein] up-regulates the quantity of 60S cytosolic large ribosomal subunit (complex) by binding. PMID 10085284
- [this protein] down-regulates the activity of 60S cytosolic large ribosomal subunit (complex) by binding. PMID 14654845

Regulator: EIF6
Identifier: P56537
Protein name: Eukaryotic translation initiation factor 6